Pathway figure: Regular neuregulin 4 (Nrg4)-erb-b2 receptor tyrosine kinase 4 (ErbB4) signaling pathway
Paper: The Potential of Neuregulin 4 as a Novel Biomarker and Therapeutic Agent for Vascular Complications in Type 2 Diabetes Mellitus. Xiaofang Dan, et al. J Inflamm Res. 2024;17(NA). PMC11559183, F1
Possible Homo sapiens genes, matched automatically to the figure's text: ERBB4, NRG4, EGF

Caption: The regular neuregulin 4 (Nrg4)-erb-b2 receptor tyrosine kinase 4 (ErbB4) signaling pathway. The EGF-like domain of Nrg4 can be released after cleavage, and then recognizes and binds with ErbB4, which in turn triggers the signal transduction process. Nrg4-mediated activation of ErbB4 can activate downstream MAPK, STAT5 and PI3K/Akt signaling pathways, and further regulate cell survival, proliferation, growth and metabolism by regulating the expression of target genes
